# urease subunit gamma/beta
KEGG ortholog K14048
Symbol: ureAB
EC: 3.5.1.5

Reactions catalysed
* Urea + H2O <=> CO2 + 2 Ammonia (R00131)
* Urea + 2 H2O <=> HCO3- + 2 Ammonia (R13420)

Pathways
* Arginine biosynthesis (map00220)
* Purine metabolism (map00230)
* Atrazine degradation (map00791)
* Metabolic pathways (map01100)
* Microbial metabolism in diverse environments (map01120)
* Epithelial cell signaling in Helicobacter pylori infection (map05120)

Functional classification
* Enzymes > 3. Hydrolases > 3.5  Acting on carbon-nitrogen bonds, other than peptide bonds > 3.5.1  In linear amides > 3.5.1.5  urease

Cross-references
* COG: COG0831 COG0832
* GO: 0009039
